Reaction catalysed:
- (+)-lariciresinol + NADP(+) = (+)-pinoresinol + NADPH + H(+)
Rhea reactions: (+)-lariciresinol + NADP(+) = (+)-pinoresinol + NADPH + H(+) (RHEA:34419)
Pathways recorded on its proteins:
- Aromatic compound metabolism; phenylpropanoid biosynthesis (1)

Swiss-Prot proteins (10 in 8 organisms):
- Arabidopsis thaliana (Mouse-ear cress): PRR1 (Q9FVQ6)
- Forsythia intermedia (Border forsythia) (Forsythia suspensa x Forsythia viridissima): PLR_Fi1 (P93143)
- Linum album (Flax): PLR1 (Q4R0I0)
- Linum corymbulosum (Linum) (Linum strictum subsp. corymbulosum): PLR_Lc1 (B5KRH5)
- Linum perenne (Perennial flax): PLR_Lp1 (A3R052)
- Linum usitatissimum (Flax) (Linum humile): PLR_Lu2 (E6Y2X0)
- Sinopodophyllum hexandrum (Himalayan may apple) (Podophyllum hexandrum): PLR (B0LL23)
- Thuja plicata (Western red-cedar) (Giant arborvitae): PLR_Tp1 (Q9LD14), PLR_Tp2 (Q9LD13), Q9LD12

This is EC 1.23.1.1, (+)-pinoresinol reductase.
Other names: (+)-pinoresinol/(+)-lariciresinol; (+)-pinoresinol-(+)-lariciresinol reductase; pinoresinol/lariciresinol reductase; pinoresinol-lariciresinol reductases
Class: Oxidoreductases (EC 1.-.-.-) > Reducing C-O-C group as acceptor (EC 1.23.-.-) > With NADH or NADPH as donor (EC 1.23.1.-)
Comments:
- The reaction is catalyzed in vivo in the opposite direction to that shown.
- A multifunctional enzyme that further reduces the product to the lignan (-)-secoisolariciresinol (EC 1.23.1.2).
- Isolated from the plants Forsythia intermedia, Thuja plicata (western red cedar), Linum perenne (perennial flax) and Linum corymbulosum.
- The 4-pro-R hydrogen of NADH is transferred to the 7-pro-R position of lariciresinol.
